Relations of Homo sapiens RPS18P9 in Comparative Toxicogenomics Database, through Pathway Commons

RPS18P9 is affected by 4,4'-sulfonyldiphenol [PMID 31601247]; bisphenol A [PMID 29275510]; cadmium atom [PMID 24376830].